Text mining of the figure suggests these Homo sapiens genes: BDNF, XBP1, ATF6, ATF4, EIF2A

Caption: The adaptive UPR in Parkinson׳s disease. In PD the UPR is activated. MPTP or 6-OHDA treatments induce ATF6 activation, oxidative stress and ubiquitin inclusions, which inhibit the proteasome. ATF6 confers neuroprotection to DA neurons by promoting ERAD factors that target misfolded protein to the proteasome and XBP1, which further alleviates ER stress by inducing expression of chaperones. ATF6 also induces the expression of BDNF, HO-1 and xCT that protects DA neurons. ATF6-mediated protection is hampered by α-synuclein which interacts with ATF6, inhibiting its activation by interfering with trafficking of COPII vesicles. The PERK/ATF4 branch is also activated and contributes to neuroprotection by inducing the expression of Parkin which in turn promotes mitophagy. α-synuclein also associates with PERK and may interfere with its function. IRE1/XBP1 contributes to neuroprotection by inducing BiP expression which limits overactivation of PERK and proapoptotic CHOP expression. BiP can also be induced via LRRK2 and the p38 pathway.
Paper: Adaptive preconditioning in neurological diseases – therapeutic insights from proteostatic perturbations. B. Mollereau, et al. Brain Res. 2016 Oct 1;1648(Pt B):603-616. PMC5010532, F1
Pathway figure: Adaptive UPR in Parkinson׳s disease
